A KEGG ortholog group

[Pathways]
  MAPK signaling pathway - plant (map04016)
  Plant hormone signal transduction (map04075)
  Plant-pathogen interaction (map04626)

[Functional classification]
  KEGG Orthology (KO) > Brite Hierarchies > Protein families: metabolism > Protein kinases
  Enzymes > 2. Transferases > 2.7  Transferring phosphorus-containing groups > 2.7.12  Dual-specificity kinases (those acting on Ser/Thr and Tyr residues) > 2.7.12.2  mitogen-activated protein kinase kinase
  Protein kinases > Serine/threonine kinases: STE group > STE7 family

The ortholog described above: mitogen-activated protein kinase kinase 4/5
KEGG ortholog K13413
Symbol: MKK4_5
EC: 2.7.12.2

[Genes in model organisms]
  Arabidopsis thaliana (thale cress): MKK4, MKK5
  Oryza sativa japonica (Japanese rice): 4330957, 4340367, 4340368

[References]
  Mitogen-activated protein kinase cascades in plants: a new nomenclature. Trends Plant Sci 7:301-8 (2002) doi:10.1016/S1360-1385(02)02302-6
  Ichimura K et al. Isolation of ATMEKK1 (a MAP kinase kinase kinase)-interacting proteins and analysis of a MAP kinase cascade in Arabidopsis. Biochem Biophys Res Commun 253:532-43 (1998) PMID:9878570
